Organism: Homo sapiens

Regulation collected from pathway and interaction resources:
STK11 (Serine/threonine-protein kinase STK11) activates [this gene product] [BEL-Large-Corpus, HPRD, HPRD-phos, Kinexus, PhosphoNetworks, PhosphoPoint, PhosphoSite, SIGNOR, dbPTM, iPTMnet, phosphoELM; PMID 14517247, 14976552, 18691976]
TAOK1 (Serine/threonine-protein kinase TAO1) acts on [this gene product] [HPRD, HPRD-phos, PhosphoSite, dbPTM, iPTMnet, phosphoELM; PMID 14517247, 14976552, 18691976]
DAPK1 (Death-associated protein kinase 1) activates [this gene product] [SPIKE; PMID 21311567]
hsa-miR-486 targets the mRNA of [this gene product] [miRTarBase; PMID 32547110]
Phosphorylation at Thr193 by STK11 [KEA; PMID 14517247, 14976552]; TAOK1 [KEA; PMID 14517247]
Phosphorylation at Ser197 by STK11 [KEA; PMID 14976552]
Phosphorylation at Thr215 by STK11 [BEL-Large-Corpus, HPRD, KEA, PhosphoNetworks, PhosphoSite, SIGNOR, dbPTM, phosphoELM; PMID 14517247, 14976552, 18691976]; TAOK1 [HPRD, PhosphoSite, dbPTM, phosphoELM; PMID 14517247, 14976552, 18691976]
Phosphorylation at Ser219 by STK11 [HPRD, PhosphoSite; PMID 14976552, 18691976]
Binding partners, no direction known: YWHAG [HINT, IntAct, SPIKE; PMID 17353931, 33961781, 35271311, 17145710]; YWHAZ [HINT, SPIKE; PMID 14676191, 33961781, 35271311, 17145710]

Intercellular roles and location: intracellular, plasma membrane, receptor, transmembrane
SignaLink pathways: WNT

Target: MARK1
Identifier: Q9P0L2
Protein name: Serine/threonine-protein kinase MARK1